Complex: NEDD8-NUB1-NPLOC4-UFD1L complex
Species: Homo sapiens
Database: CORUM
Functions: regulation of protein neddylation
Cell line: HEK-293T cells
Purification: pull down
Reference: PMID 24019527

Subunits (4):
- NEDD8 (NEDD8 ubiquitin like modifier): Ubiquitin-like protein NEDD8
- NPLOC4 (NPL4 homolog, ubiquitin recognition factor): Nuclear protein localization protein 4 homolog
- NUB1 (negative regulator of ubiquitin like proteins 1): NEDD8 ultimate buster 1
- UFD1 (ubiquitin recognition factor in ER associated degradation 1): Ubiquitin recognition factor in ER-associated degradation protein 1
